MIBiG BGC0002389: β-bisabolene, β-macrocarpene

Organism: Zea mays (NCBI taxon 4577)
Biosynthetic class: terpene, Sesquiterpene (precursor FPP)
Locus: GPC_000007952.1, positions 56565233-56847613. Evidence linking the locus to the compound: Heterologous expression; Gene expression correlated with compound production
Annotation: completeness unknown, quality questionable, entry retired (validation failed).

Compounds
- β-bisabolene: class Sesquiterpenoid; SMILES C1=C(C)CCC(C(=C)CC/C=C(/C)\C)C1; structure evidence: NMR [PMID 33106639]; database ids pubchem:403919
- β-macrocarpene: class Sesquiterpenoid; SMILES C1CC(C)(C)CC(C2CC=C(C)CC2)=C1; structure evidence: NMR [PMID 33106639]; database ids pubchem:21580471

Genes, in cluster order
- zx1 (NP_001105674.1; 548 aa, - strand): β-macrocarpene synthase. predicted role: biosynthetic; domains Terpene_synth_C, Terpene_synth
- zx3 (NP_001307938.1; 548 aa, - strand): β-macrocarpene synthase. predicted role: biosynthetic; domains Terpene_synth_C, Terpene_synth
- zx4 (XP_008662701.1; 549 aa, + strand): β-macrocarpene synthase. predicted role: biosynthetic; domains Terpene_synth_C, Terpene_synth
- zx2 (LOC109943125): β-macrocarpene synthase

References: PMID 33106639